Pathway: Membrane lipid metabolism
Organism: Methanothermococcus okinawensis (strain DSM 14208 / JCM 11175 / IH1)

Class: Membrane lipid metabolism

Member: GMGT synthase, gene gms (Metok_0864), UniProt F8AME3, EC 1.-.-.-
  GDGT-0 + AH2 + 2 S-adenosyl-L-methionine => GMGT-0 + 2 5'-deoxyadenosine + 2 L-methionine + A + 2 H(+) [RHEA:80803] PMID:38898040
  Cofactors: [4Fe-4S] cluster
  Function: SAM-dependent enzyme that synthesizes glycerol monoalkyl glycerol tetraethers (GMGTs), which are thought to contribute to increased cell membrane rigidity at high temperature (PubMed:38898040). Catalyzes the formation of a C(sp(3))-C(sp(3)) linkage between the two isoprenoid chains of glycerol dialkyl glycerol tetraethers (GDGTs), leading to the formation of GMGTs (PubMed:38898040).
  Evidence for the pathway: curator inference (PMID:38898040)
